# Ornithine carbamoyltransferase (gene ARGF, UniProt Q6AA77, HMDBP12471); also called OTCase

Organism: Cutibacterium acnes KPA171202
EC: 2.1.3.3
Specific function: Reversibly catalyzes the transfer of the carbamoyl group from carbamoyl phosphate (CP) to the N(epsilon) atom of ornithine (ORN) to produce L-citrulline.
Domains: OTCace (PF00185), OTCace_N (PF02729)

## Pathways
Arginine biosynthesis (map00220); Biosynthesis of amino acids (map01230); Biosynthesis of secondary metabolites (map01110); L-arginine biosynthesis

## Associated metabolites
Carbamoyl

## Gene Ontology
Biological process: arginine biosynthetic process
Cellular component: cytoplasm
Molecular function: amino acid binding; ornithine carbamoyltransferase activity

## References
PMID 15286373